Peptidoglycan biosynthesis in Bdellovibrio bacteriovorus (strain ATCC 15356 / DSM 50701 / NCIMB 9529 / HD100)

Class: Cell wall biogenesis

Member: D-alanine--D-alanine ligase, gene ddl (Bd0585), UniProt Q6MQ94, EC 6.3.2.4
  2 D-alanine + ATP = D-alanyl-D-alanine + ADP + phosphate + H(+) [RHEA:11224]
  Cofactors: Mg(2+), Mn(2+)
  Location: Cytoplasm
  Evidence for the pathway: by sequence model
Member: Phospho-N-acetylmuramoyl-pentapeptide-transferase, gene mraY (Bd3201), UniProt Q6MIF7, EC 2.7.8.13
  UDP-N-acetyl-alpha-D-muramoyl-L-alanyl-gamma-D-glutamyl-meso-2,6-diaminopimeloyl-D-alanyl-D-alanine + di-trans,octa-cis-undecaprenyl phosphate = di-trans,octa-cis-undecaprenyl diphospho-N-acetyl-alpha-D-muramoyl-L-alanyl-D-glutamyl-meso-2,6-diaminopimeloyl-D-alanyl-D-alanine + UMP [RHEA:28386]
  Cofactors: Mg(2+)
  Location: Cell inner membrane; Multi-pass membrane protein
  Evidence for the pathway: by sequence model
Member: Biosynthetic peptidoglycan transglycosylase, gene mtgA (Bd2847), UniProt Q3V7R3, EC 2.4.99.28
  [GlcNAc-(1->4)-Mur2Ac(oyl-L-Ala-gamma-D-Glu-L-Lys-D-Ala-D-Ala)](n)-di-trans,octa-cis-undecaprenyl diphosphate + beta-D-GlcNAc-(1->4)-Mur2Ac(oyl-L-Ala-gamma-D-Glu-L-Lys-D-Ala-D-Ala)-di-trans,octa-cis-undecaprenyl diphosphate = [GlcNAc-(1->4)-Mur2Ac(oyl-L-Ala-gamma-D-Glu-L-Lys-D-Ala-D-Ala)](n+1)-di-trans,octa-cis-undecaprenyl diphosphate + di-trans,octa-cis-undecaprenyl diphosphate + H(+) [RHEA:23708]
  Location: Cell inner membrane; Single-pass membrane protein
  Evidence for the pathway: by sequence model
Member: UDP-N-acetylglucosamine 1-carboxyvinyltransferase, gene murA (Bd0071), UniProt Q6MRK7, EC 2.5.1.7
  phosphoenolpyruvate + UDP-N-acetyl-alpha-D-glucosamine = UDP-N-acetyl-3-O-(1-carboxyvinyl)-alpha-D-glucosamine + phosphate [RHEA:18681]
  Location: Cytoplasm
  Evidence for the pathway: by sequence model
Member: UDP-N-acetylenolpyruvoylglucosamine reductase, gene murB (Bd3233), UniProt P61433, EC 1.3.1.98
  UDP-N-acetyl-alpha-D-muramate + NADP(+) = UDP-N-acetyl-3-O-(1-carboxyvinyl)-alpha-D-glucosamine + NADPH + H(+) [RHEA:12248]
  Cofactors: FAD
  Location: Cytoplasm
  Function: Cell wall formation.
  Evidence for the pathway: by sequence model
Member: UDP-N-acetylmuramate--L-alanine ligase, gene murC (Bd3196), UniProt P61676, EC 6.3.2.8
  UDP-N-acetyl-alpha-D-muramate + L-alanine + ATP = UDP-N-acetyl-alpha-D-muramoyl-L-alanine + ADP + phosphate + H(+) [RHEA:23372]
  Location: Cytoplasm
  Evidence for the pathway: by sequence model
Member: UDP-N-acetylmuramoylalanine--D-glutamate ligase, gene murD (Bd3200), UniProt Q6MIF8, EC 6.3.2.9
  UDP-N-acetyl-alpha-D-muramoyl-L-alanine + D-glutamate + ATP = UDP-N-acetyl-alpha-D-muramoyl-L-alanyl-D-glutamate + ADP + phosphate + H(+) [RHEA:16429]
  Location: Cytoplasm
  Function: Cell wall formation. Catalyzes the addition of glutamate to the nucleotide precursor UDP-N-acetylmuramoyl-L-alanine (UMA).
  Evidence for the pathway: by sequence model
Member: UDP-N-acetylglucosamine--N-acetylmuramyl-(pentapeptide) pyrophosphoryl-undecaprenol N-acetylglucosamine transferase, gene murG (Bd3197), UniProt Q6MIG1, EC 2.4.1.227
  di-trans,octa-cis-undecaprenyl diphospho-N-acetyl-alpha-D-muramoyl-L-alanyl-D-glutamyl-meso-2,6-diaminopimeloyl-D-alanyl-D-alanine + UDP-N-acetyl-alpha-D-glucosamine = di-trans,octa-cis-undecaprenyl diphospho-[N-acetyl-alpha-D-glucosaminyl-(1->4)]-N-acetyl-alpha-D-muramoyl-L-alanyl-D-glutamyl-meso-2,6-diaminopimeloyl-D-alanyl-D-alanine + UDP + H(+) [RHEA:31227]
  Location: Cell inner membrane; Peripheral membrane protein; Cytoplasmic side
  Function: Cell wall formation. Catalyzes the transfer of a GlcNAc subunit on undecaprenyl-pyrophosphoryl-MurNAc-pentapeptide (lipid intermediate I) to form undecaprenyl-pyrophosphoryl-MurNAc-(pentapeptide)GlcNAc (lipid intermediate II).
  Evidence for the pathway: by sequence model
Member: Probable lipid II flippase MurJ, gene murJ (Bd1468), UniProt Q8VNZ2
  Location: Cell inner membrane; Multi-pass membrane protein
  Function: Involved in peptidoglycan biosynthesis. Transports lipid-linked peptidoglycan precursors from the inner to the outer leaflet of the cytoplasmic membrane.
  Evidence for the pathway: by sequence model
